Reaction: Glucomannan (n=600 repeat units, glc beta-1,4 man) (MNXM147115) [side 1] = Glucomannan (n=600 repeat units, glc beta-1,4 man) (MNXM147115) [side 2]
Mass and charge balanced. Transport between compartments.
Compounds:
- Glucomannan (n=600 repeat units, glc beta-1,4 man) (MNXM147115; biggM:glcman600)

The same reaction in each source database:
- BiGG: Glucomannan (n=600 repeat units, glc beta-1,4 man) [model boundary] = Glucomannan (n=600 repeat units, glc beta-1,4 man) [extracellular]

Names: Glucomannan (n=600 repeat units, glc beta-1,4 man) exchange

Source identifiers: BiGG EX_glcman600_e
MetaNetX MNXR142976
